hsa-miR-1343-3p
Homo sapiens, miRTarBase

Content: experimentally tested microRNA to target interactions; genes are those of the organism named

Repressed targets with strong evidence (2):
- LINC02323 (long independently transcribed non-coding RNA 2323): Luciferase reporter assay, qRT-PCR, Western blotting (site GAAAGGCU); PMID 32643848
- DUOX2 (dual oxidase 2): Immunohistochemistry (IHC), Western blotting (site UUGAGGAGGGCACCAAGGAA); PMID 33748270

Weak evidence from HITS-CLIP, PMID 19536157 (18):
KCNC3, RNPEPL1, MTRF1L, PRKCH, MT1A, MPPED1, SPRED3, TRUB2, KHNYN, DSTYK, CDT1, KCNK1, POLR2E, MSH3, PLXNA2, QSOX1, PHKG2, CBX5

Weak evidence from HITS-CLIP, PMID 23313552 (17):
- ACACA (acetyl-CoA carboxylase alpha)
- ANGPTL3 (angiopoietin like 3)
- C20orf144 (chromosome 20 open reading frame 144)
- CFAP107 (cilia and flagella associated protein 107)
- CNDP1 (carnosine dipeptidase 1)
- FAM151B (family with sequence similarity 151 member B)
- FITM2 (fat storage inducing transmembrane protein 2)
- JARID2 (jumonji and AT-rich interaction domain containing 2)
- MOG (myelin oligodendrocyte glycoprotein)
- MTO1 (mitochondrial tRNA translation optimization 1)
- NCKAP1 (NCK associated protein 1)
- PARD3 (par-3 family cell polarity regulator)
- PSMB9 (proteasome 20S subunit beta 9)
- SAR1A (secretion associated Ras related GTPase 1A)
- SPTBN2 (spectrin beta, non-erythrocytic 2)
- TGFBR1 (transforming growth factor beta receptor 1)
- ZBTB8B (zinc finger and BTB domain containing 8B)

Weak evidence from HITS-CLIP, PMID 23824327 (102):
BDP1, MRPS16, OXA1L, C6orf132, OGFOD1, SNRPD1, ZNF333, SMIM15, SVOP, ZNF626, ZNF347, HOXB5, ANO7, PRKAR2A, SASH1, METTL14, QTMAN, RNF170, IKZF3, SYK, E2F2, GGPS1, PANK3, TRIM65, NPR1,
FBXO31, SSBP2, PI4K2B, SLC4A4, EMC3, XRCC2, NEK9, BMPR1A, ZBTB16, HES2, TIMM8A, ALDH5A1, POC1A, PSME3IP1, APTX, TUBD1, LACTB, AS3MT, STX1B, SCRG1, ASB8, DHTKD1, CAVIN4, VTA1, CSNK1E,
ZSCAN2, ABHD2, PHAX, NAV1, ADK, SSR1, PAG1, GJD3, ZNF486, SMAGP, FAM229B, MED28, TMEM181, ZNF488, UGGT1, LILRA2, DIS3L, KPNA5, ALG1, PURB, VSIG1, ZNF785, AGO3, OCIAD2, MSANTD3,
FAM227A, PGK1, STRN, FANCA, KDM2B, GDE1, RBL1, LRRTM2, USP49, CBS, LYRM7, IGSF6, SHROOM4, SENP8, CABP4, PRPSAP1, GSR, FKBP5, LETM2, AHCY, UFM1, C17orf75, RIOK3, ARL10, PNPLA3,
HPSE, SLC10A6

Weak evidence from HITS-CLIP, PMID 27418678 (3):
- HAUS3 (HAUS augmin like complex subunit 3)
- TSPAN14 (tetraspanin 14)
- CCDC69 (coiled-coil domain containing 69)

Weak evidence from HITS-CLIP, PMID 28735896 (1):
SLX4

Weak evidence from PAR-CLIP, HITS-CLIP, PMID 21572407 (1):
F2

Weak evidence from PAR-CLIP, PMID 20371350 (7):
AGO2, CCNT1, CDCP1, CERS1, DESI1, LARP1, TMPPE

Weak evidence from PAR-CLIP, PMID 21572407 (11):
G3BP1, RGS17, SAMD5, TNRC18P2, SRSF9, ZBTB24, DNAJC28, COX6B1, CNKSR3, BAG1, PLIN5

Weak evidence from PAR-CLIP, PMID 22012620 (6):
- DNAAF3 (dynein axonemal assembly factor 3)
- DNAJC10 (DnaJ heat shock protein family (Hsp40) member C10)
- NOM1 (nucleolar protein with MIF4G domain 1)
- S100A2 (S100 calcium binding protein A2)
- SOD2 (superoxide dismutase 2)
- TFAM (transcription factor A, mitochondrial)

Weak evidence from PAR-CLIP, PMID 22100165 (3):
CLPX, HIP1, PLCXD2

Weak evidence from PAR-CLIP, PMID 23446348 (7):
FEM1B NUP50 PIK3R1 RRAGD WBP2 ZNF207 ZNF704

Weak evidence from PAR-CLIP, PMID 23592263 (15):
- AMOTL2 (angiomotin like 2)
- ATXN7L3 (ataxin 7 like 3)
- BTF3L4 (basic transcription factor 3 like 4)
- CALR (calreticulin)
- CHD4 (chromodomain helicase DNA binding protein 4)
- CTNS (cystinosin, lysosomal cystine transporter)
- EEPD1 (endonuclease/exonuclease/phosphatase family domain containing 1)
- KHSRP (KH-type splicing regulatory protein)
- LRRC58 (leucine rich repeat containing 58)
- PRX (periaxin)
- RAB15 (RAB15, member RAS oncogene family)
- SCARF2 (scavenger receptor class F member 2)
- SLC16A1 (solute carrier family 16 member 1)
- TRIM44 (TRIM family member 44)
- TRIP10 (thyroid hormone receptor interactor 10)

Weak evidence from PAR-CLIP, PMID 26701625 (20):
AMBRA1, ANP32B, ARHGDIA, DAZAP1, DNMT1, FBRS, FBXW8, GEM, GPAT4, GPR107, KLC2, LMNB2, NFIC, PGAM1, SCAMP4, SLC43A2, SLIT3, SUSD6, TOR2A, ZNF175

Weak evidence from PAR-CLIP, PMID 27292025 (12):
AGTPBP1, AOPEP, CLDN16, FYTTD1, HMGN2, KDSR, PIAS2, PSENEN, RABGAP1L, SERPINA1, TPRG1L, VOPP1
